(2E)-dodecenedioyl-CoA (cpd40700) in ModelSEED biochemistry

formula C33H49N7O19P3S, charge -5; SMILES CC(C)(COP(=O)([O-])OP(=O)([O-])OC[C@H]1O[C@@H](n2cnc3c(N)ncnc32)[C@H](O)[C@@H]1OP(=O)([O-])[O-])[C@@H](O)C(=O)NCCC(=O)NCCSC(=O)/C=C/CCCCCCCCC(=O)[O-]; InChIKey HDHLFIYFSWIQDJ-PZNLSDOMSA-I

Synonyms: 3'-phosphonatoadenosine 5'-{3-[(3R)-4-({3-[(2-{[(2E)-11-carboxylatoundec-2-enoyl]sulfanyl}ethyl)amino]-3-oxopropyl}amino)-3-hydroxy-2,2-dimethyl-4-oxobutyl] diphosphate}; trans-2-dodecenedioyl-coenzyme A(5-)

ChEBI 76340

Formed in:
- O2 + dodecanedioyl-CoA => H2O2 + (2E)-dodecenedioyl-CoA (rxn50936)
- Sulfur-Acceptors + dodecanedioyl-CoA <=> 2 H+ + Donor-H2 + (2E)-dodecenedioyl-CoA (rxn51144)
Consumed in:
- H2O + (2E)-dodecenedioyl-CoA <=> (3S)-hydroxydodecanedioyl-CoA (rxn50937)